General strategies for the combinatorial biosynthesis of PKs and NRPs
Reinvigorating natural product combinatorial biosynthesis with synthetic biology. Eunji Kim, et al. Nat Chem Biol. ;11(9):649-659. PMC4757526, F2

General strategies for the combinatorial biosynthesis of PKs and NRPs. (a) Through domain truncation and AT domain exchange, the type I aureotin PKS was morphed to produce its homologue luteoreticulin (3) in the heterologous host S. albus. (b) The tetracycline SF2575 biosynthetic pathway harboring a type II PKS and modifying enzymes was reconstituted in the heterologous host S. lividans. Subsequent inactivation of the methyltransferase gene generated tetracycline analogue (4). (c) Novel lipopeptide (5) was produced by replacement of module 11 of daptomycin NRPS (DptBC) with the corresponding module from related A15454 NRPS (LptC) in the native daptomycin-producing S. roseosporus. Modified structures from natural products are highlighted in blue. AT, acyltransferase domain, ACP, acyl carrier protein; DH, dehydratase domain; ER, enoyl reductase domain, KS, ketosynthase domain; KR, ketoreductase domain; TE, thioesterase domain. A, adenylation domain; C, condensation domain; T, thiolation domain; E, epimerization domain.
